Causal activity model. Organism: Mus musculus.

1. activity of Flvcr2 [sequence similarity: PMID 39300060]
   is causally upstream of or within mitochondrion organization [sequence similarity: PMID 39300060]
2. activity of Flvcr2 [sequence similarity: PMID 39300060]
   is causally upstream of or within lipid metabolic process [sequence similarity: PMID 39300060]
3. activity of Flvcr2 [sequence similarity: PMID 39300060]
   is causally upstream of or within gene expression [sequence similarity: PMID 39300060]
4. activity of Flvcr2 [sequence similarity: PMID 39300060]
   is causally upstream of or within step 5 (lipid catabolic process) [sequence similarity: PMID 39300060]
5. lipid catabolic process
6. activity of Flvcr2 [sequence similarity: PMID 39300060]
   is causally upstream of or within lung development [sequence similarity: PMID 39300060]
7. activity of Hbb [mutant phenotype: PMID 39300060]
   is causally upstream of or within step 8 (inflammatory response) [mutant phenotype: PMID 39300060]
8. inflammatory response
   occurs in: lung [PMID 39300060]
9. activity of Hbb [mutant phenotype: PMID 39300060]
   is causally upstream of or within step 10 (cytokine production) [mutant phenotype: PMID 39300060]
10. cytokine production
   occurs in: lung [PMID 39300060]
Other statements:
- Flvcr2
- lung development
- molecular_function

Gene products: Flvcr2, Hbb

Model: Flvcr2, Hbb mouse PMID:39300060